Organism: Homo sapiens

Regulation collected from pathway and interaction resources:
1. AR (Androgen receptor) regulates transcription of [this gene product] [HTRIdb; PMID 20610535]
2. FOXP3 (Forkhead box protein P3) regulates transcription of [this gene product] [HTRIdb; PMID 20554955]

Intercellular roles and location: ecm, intracellular

Target: CFAP58
Identifier: Q5T655
Protein name: Cilia- and flagella-associated protein 58